MNXR133471: glucose 1-dehydrogenase [NAD(P)(+)]

Reaction: alpha-D-galactose 6-phosphate (MNXM1103987) + NADP(+) (MNXM5) = 6-Phospho-D-galactono-1,5-lactone (MNXM164377) + NADPH (MNXM738702)
Not balanced or not checked.
Compounds:
- alpha-D-galactose 6-phosphate (MNXM1103987; chebi:47944), C6H13O9P, charge 0, SMILES O=P(O)(O)OC[C@H]1O[C@H](O)[C@H](O)[C@@H](O)[C@H]1O
- NADP(+) (MNXM5; chebi:58349), C21H25N7O17P3, charge -3, SMILES NC(=O)C1=CC=C[N+]([C@@H]2O[C@H](COP(=O)([O-])OP(=O)([O-])OC[C@H]3O[C@@H](N4C=NC5=C4N=CN=C5N)[C@H](OP(=O)([O-])[O-])[C@@H]3O)[C@@H](O)[C@H]2O)=C1
- 6-Phospho-D-galactono-1,5-lactone (MNXM164377; sabiorkM:22919)
- NADPH (MNXM738702; chebi:57783), C21H26N7O17P3, charge -4, SMILES NC(=O)C1=CN([C@@H]2O[C@H](COP(=O)([O-])OP(=O)([O-])OC[C@H]3O[C@@H](N4C=NC5=C4N=CN=C5N)[C@H](OP(=O)([O-])[O-])[C@@H]3O)[C@@H](O)[C@H]2O)C=CC1
EC numbers: 1.1.1.47 (glucose 1-dehydrogenase [NAD(P)(+)]); 1.1.1.48 (D-galactose 1-dehydrogenase); 1.1.1.49 (glucose-6-phosphate dehydrogenase (NADP(+)))

The same reaction in each source database:
- SABIO-RK 7783: NADP+ + D-Galactose 6-phosphate = H+ + NADPH + 6-Phospho-D-galactono-1,5-lactone
